4-phenylbutylamine
Mus musculus, Comparative Toxicogenomics Database, MeSH C121358

Interactions in context:
- 4-phenylbutylamine promotes the reaction [Zearalenone results in increased expression of DDIT3 protein] (PMID 30394307)
- 4-phenylbutylamine promotes the reaction [Zearalenone results in increased expression of HERPUD1 protein] (PMID 30394307)
- 4-phenylbutylamine promotes the reaction [Zearalenone results in increased expression of HSPA5 protein] (PMID 30394307)

Effects on cell and tissue processes:
- 4-phenylbutylamine promotes the reaction [Zearalenone results in increased positive regulation of autophagy], in Granulosa Cells, Cells, Cultured (PMID 30394307)
- 4-phenylbutylamine promotes the reaction [Zearalenone results in increased positive regulation of response to endoplasmic reticulum stress], in Granulosa Cells, Cells, Cultured (PMID 30394307)
- 4-phenylbutylamine promotes the reaction [Zearalenone results in increased protein lipidation involved in autophagosome assembly], in Granulosa Cells, Cells, Cultured (PMID 30394307)
